Reaction: an adenosine in mRNA + formaldehyde + CO2 + succinate = an N(1)-methyladenosine in mRNA + 2-oxoglutarate + O2
Not balanced or not checked.
Compounds:
- an adenosine in mRNA (MNXM1090464; rheaG:12414)
- formaldehyde (MNXM1364673; chebi:16842), CH2O, charge 0, SMILES [H]C([H])=O
- CO2 (MNXM13; chebi:16526), CO2, charge 0, SMILES O=C=O
- succinate (MNXM25; chebi:30031), C4H4O4, charge -2, SMILES O=C([O-])CCC(=O)[O-]
- an N(1)-methyladenosine in mRNA (MNXM1090465; rheaG:12415)
- 2-oxoglutarate (MNXM1368744; chebi:16810), C5H4O5, charge -2, SMILES O=C([O-])CCC(=O)C(=O)[O-]
- O2 (MNXM735438; chebi:15379), O2, charge 0, SMILES O=O

The same reaction in each source database:
- Rhea: an N(1)-methyladenosine in mRNA + 2-oxoglutarate + O2 = an adenosine in mRNA + formaldehyde + succinate + CO2

Names: mRNA N(1)-methyladenine demethylase
EC numbers: 1.14.11.54 (mRNA N(1)-methyladenine demethylase)
Source identifiers: Rhea 49516
MetaNetX MNXR169375
